2-methyl-1,3,6-trihydroxy-9,10-anthraquinone-3-O-(6'-O-acetyl)-alpha-rhamnosyl(1-2)-beta-glucoside
Homo sapiens, Comparative Toxicogenomics Database, MeSH C558507

2-methyl-1,3,6-trihydroxy-9,10-anthraquinone-3-O-(6'-O-acetyl)-alpha-rhamnosyl(1-2)-beta-glucoside results in decreased activity of protein:
- PTP4A3 (PMID 21116777)

Effects on cell and tissue processes:
- 2-methyl-1,3,6-trihydroxy-9,10-anthraquinone-3-O-(6'-O-acetyl)-alpha-rhamnosyl(1-2)-beta-glucoside results in decreased cellular metabolic process, in Skin, Cell Line, Tumor (PMID 29970094)
- 2-methyl-1,3,6-trihydroxy-9,10-anthraquinone-3-O-(6'-O-acetyl)-alpha-rhamnosyl(1-2)-beta-glucoside results in decreased cellular metabolic process, in MCF-7 Cells (PMID 29970094)
- 2-methyl-1,3,6-trihydroxy-9,10-anthraquinone-3-O-(6'-O-acetyl)-alpha-rhamnosyl(1-2)-beta-glucoside results in decreased cellular metabolic process, in Breast, Cell Line, Tumor (PMID 29970094)
